Thiamine diphosphate biosynthesis in Xanthomonas campestris pv. campestris (strain ATCC 33913 / DSM 3586 / NCPPB 528 / LMG 568 / P 25)

Class: Cofactor biosynthesis

Member: Phosphomethylpyrimidine synthase, gene thiC (XCC3319), UniProt Q8P5L9, EC 4.1.99.17
  5-amino-1-(5-phospho-beta-D-ribosyl)imidazole + S-adenosyl-L-methionine = 4-amino-2-methyl-5-(phosphooxymethyl)pyrimidine + CO + 5'-deoxyadenosine + formate + L-methionine + 3 H(+) [RHEA:24840]
  Cofactors: [4Fe-4S] cluster
  Function: Catalyzes the synthesis of the hydroxymethylpyrimidine phosphate (HMP-P) moiety of thiamine from aminoimidazole ribotide (AIR) in a radical S-adenosyl-L-methionine (SAM)-dependent reaction.
  Evidence for the pathway: by sequence model
Member: Thiazole synthase, gene thiG (XCC3150), UniProt Q8P632, EC 2.8.1.10
  [ThiS sulfur-carrier protein]-C-terminal-Gly-aminoethanethioate + 2-iminoacetate + 1-deoxy-D-xylulose 5-phosphate = [ThiS sulfur-carrier protein]-C-terminal Gly-Gly + 2-[(2R,5Z)-2-carboxy-4-methylthiazol-5(2H)-ylidene]ethyl phosphate + 2 H2O + H(+) [RHEA:26297]
  Location: Cytoplasm
  Function: Catalyzes the rearrangement of 1-deoxy-D-xylulose 5-phosphate (DXP) to produce the thiazole phosphate moiety of thiamine. Sulfur is provided by the thiocarboxylate moiety of the carrier protein ThiS. In vitro, sulfur can be provided by H(2)S.
  Evidence for the pathway: by sequence model

Sub-pathway: thiamine phosphate from 4-amino-2-methyl-5-diphosphomethylpyrimidine and 4-methyl-5-(2-phosphoethyl)-thiazole
Step 1 of 1: Thiamine-phosphate synthase, gene thiE (XCC3269), UniProt Q8P5R7, EC 2.5.1.3
  2-[(2R,5Z)-2-carboxy-4-methylthiazol-5(2H)-ylidene]ethyl phosphate + 4-amino-2-methyl-5-(diphosphooxymethyl)pyrimidine + 2 H(+) = thiamine phosphate + CO2 + diphosphate [RHEA:47844]
  2-(2-carboxy-4-methylthiazol-5-yl)ethyl phosphate + 4-amino-2-methyl-5-(diphosphooxymethyl)pyrimidine + 2 H(+) = thiamine phosphate + CO2 + diphosphate [RHEA:47848]
  4-methyl-5-(2-phosphooxyethyl)-thiazole + 4-amino-2-methyl-5-(diphosphooxymethyl)pyrimidine + H(+) = thiamine phosphate + diphosphate [RHEA:22328]
  Cofactors: Mg(2+)
  Function: Condenses 4-methyl-5-(beta-hydroxyethyl)thiazole monophosphate (THZ-P) and 2-methyl-4-amino-5-hydroxymethyl pyrimidine pyrophosphate (HMP-PP) to form thiamine monophosphate (TMP).
  Evidence for the pathway: by sequence model
